Possible Homo sapiens genes, matched automatically to the figure's text: SIRPA, VEGFD, VEGFB, PGF, VEGFA, VEGFC, CD47

Caption: Activated macrophages are significant in PM2.5-induced lung cancer promotion. Angiogenic-associated cytokine release and CD47/SIRP-α signaling pathway activation may be involved in this process. PM, particle matter; VEGF, vascular endothelial growth factor; SIRP-α, signal regulatory protein α.
Paper: Activated macrophages are crucial during acute PM2.5 exposure-induced angiogenesis in lung cancer. Ruyi Li, et al. Oncol Lett. 2020 Jan;19(1):725-734. PMC6924157, Figure 5
Pathway figure: Activated macrophages are significant in PM2.5-induced lung cancer promotion
